Regulon: FruR regulon
Organism: Pseudomonas syringae pv. tomato str. DC3000
Source: RegPrecise 3
Regulator type: Transcription factor
Regulation mode: repressor
Size: 4 genes in 2 operons
Method: comparative genomics reconstruction; positions are relative to the first gene's start codon
Biological process: Fructose utilization
Effector: Fructose-1-phosphate; Fructose-1,6-diphosphate
Regulator family: LacI
Regulator locus tag: PSPTO0953
Regulog: FruR - Pseudomonadaceae

Regulated operons:
Operon fruB-fruK-fruA
  Site: GATTAAACGATTCAGC at -166 (score 4.5)
  fruB (PSPTO0954): Fructose-specific phosphocarrier protein HPr (EC 2.7.1.69) / PTS system, fructose-specific IIA component (EC 2.7.1.69)
  fruK (PSPTO0955): 1-phosphofructokinase (EC 2.7.1.56)
  fruA (PSPTO0956): PTS system, fructose-specific IIB component (EC 2.7.1.69) / PTS system, fructose-specific IIC component (EC 2.7.1.69)
Operon fruR
  Site: GCTGAATCGTTTAATC at -204 (score 5)
  fruR (PSPTO0953): Fructose operon transcriptional regulator FruR, LacI family
